6-Ketoprostaglandin F1 alpha
Rattus norvegicus, Comparative Toxicogenomics Database, MeSH D015121

Interactions in context:
- AGT protein alternative form results in increased abundance of 6-Ketoprostaglandin F1 alpha (PMID 4030047)
- Dexamethasone inhibits the reaction [AGT protein alternative form results in increased abundance of 6-Ketoprostaglandin F1 alpha] (PMID 4030047)
- AVP protein results in increased abundance of 6-Ketoprostaglandin F1 alpha (PMID 4030047)
- Dexamethasone inhibits the reaction [AVP protein results in increased abundance of 6-Ketoprostaglandin F1 alpha] (PMID 4030047)
- [kallidin, des-Arg(10)- binds to and results in increased activity of BDKRB2 protein] which results in increased secretion of 6-Ketoprostaglandin F1 alpha (PMID 29775649)
- [KNG1 protein modified form binds to and results in increased activity of BDKRB2 protein] which results in increased secretion of 6-Ketoprostaglandin F1 alpha (PMID 29775649)
- CALCA protein results in increased abundance of 6-Ketoprostaglandin F1 alpha (PMID 12024109)
- Dexamethasone inhibits the reaction [KNG1 protein alternative form results in increased abundance of 6-Ketoprostaglandin F1 alpha] (PMID 4030047)
- KNG1 protein alternative form results in increased abundance of 6-Ketoprostaglandin F1 alpha (PMID 4030047)
- [Carnitine results in increased expression of PTGIS mRNA] which results in increased chemical synthesis of 6-Ketoprostaglandin F1 alpha (PMID 19491382)
- PTGIS protein results in increased chemical synthesis of 6-Ketoprostaglandin F1 alpha (PMID 19491382)

Effects on cell and tissue processes:
- ethyl 6-(N-(2-chloro-4-fluorophenyl)sulfamoyl)cyclohex-1-ene-1-carboxylate inhibits the reaction [[Lipopolysaccharides results in increased positive regulation of prostaglandin secretion] which results in increased secretion of 6-Ketoprostaglandin F1 alpha], in Heart, Fibroblasts (PMID 29775649)
- kallidin, des-Arg(10)- promotes the reaction [[Lipopolysaccharides results in increased positive regulation of prostaglandin secretion] which results in increased secretion of 6-Ketoprostaglandin F1 alpha], in Heart, Fibroblasts (PMID 29775649)
- [Lipopolysaccharides results in increased positive regulation of prostaglandin secretion] which results in increased secretion of 6-Ketoprostaglandin F1 alpha, in Heart, Fibroblasts (PMID 29775649)
- [Celecoxib results in increased regulation of blood pressure] which results in decreased abundance of 6-Ketoprostaglandin F1 alpha, in Cardiovascular System (PMID 10742298)
- [Tetrachlorodibenzodioxin results in increased regulation of fatty acid metabolic process] which results in decreased abundance of 6-Ketoprostaglandin F1 alpha, in Serum (PMID 28487374)
- [Soot affects regulation of metabolic process] which results in increased abundance of 6-Ketoprostaglandin F1 alpha, in Serum (PMID 31437482)
